# Heparanase (gene HPSE, UniProt Q9MYY0, BMDBP00115)

Organism: Bos taurus
Type: enzyme
EC: 3.2.1.166
General function: Involved in calcium ion binding
Specific function: Endoglycosidase that cleaves heparan sulfate proteoglycans (HSPGs) into heparan sulfate side chains and core proteoglycans. Participates in extracellular matrix (ECM) degradation and remodeling. Selectively cleaves the linkage between a glucuronic acid unit and an N-sulfo glucosamine unit carrying either a 3-O-sulfo or a 6-O-sulfo group. Can also cleave the linkage between a glucuronic acid unit and an N-sulfo glucosamine unit carrying a 2-O-sulfo group, but not linkages between a glucuronic acid unit and a 2-O-sulfated iduronic acid moiety. Essentially inactive at neutral pH but becomes active under acidic conditions such as during tumor invasion and in inflammatory processes. Facilitates cell migration associated with metastasis, wound healing and inflammation. Enhances shedding of syndecans. Acts as procoagulant by enhancing the generation of activated factor X/F10 in the presence of tissue factor/TF and activated factor VII/F7. Independent of its enzymatic activity, increases cell adhesion to the extracellular matrix (ECM). Enhances AKT1/PKB phosphorylation, possibly via interaction with a lipid raft-resident receptor. Plays a role in the regulation of osteogenesis. Enhances angiogenesis through up-regulation of SRC-mediated activation of VEGF. Implicated in hair follicle inner root sheath differentiation and hair homeostasis (By similarity).

## Associated metabolites
Calcium; Magnesium; Heparin; Sulfate